Possible Homo sapiens genes, matched automatically to the figure's text: DAO, GRHPR, AGXT2, ABAT, PC

Caption: The scheme showed the probably metabolic pathways in patient with PH2 and AGXT2 deficiency. The red dots indicate deficient enzymes, red dashed arrows point to the deficiency of metabolic pathway, thick blue arrows represent the overproduction of enzymes and red ends of the blue arrows point to the overproduced metabolite. Abbreviations: DAO – D-aminoacid oxidase; AGXT1 – alanine-glyoxylate aminotransferase1; GO – glycolate oxidase; LD – lactate dehydrogenase; HOGA - 4-hydroxy-2-oxoglutarate aldolase; AGXT2 – alanine-glyoxylate aminotransferase 2; ABAT – aminobutyrate-2-oxoglutarate; MMSADH – methylmalonyl semialdehyde dehydrogenase; MMM – methylmalonyl-CoA mutase; GRHPR - glyoxylate reductase-hydroxypyruvate reductase; PC – propionylcarboxylase
Paper: Severe child form of primary hyperoxaluria type 2 - a case report revealing consequence of GRHPR deficiency on metabolism. Jana Konkoľová, et al. BMC Med Genet. 2017;18:59. PMC5452357, Fig. 4
Pathway figure: Scheme showed the probably metabolic pathways in patient with PH2 and AGXT2 deficiency
